BMP2K (Homo sapiens): relations recorded in Comparative Toxicogenomics Database
Pathway Commons computed the links between genes from records about chemicals. Many just mean that two genes share a chemical or a treatment in the cited papers.

BMP2K has its expression controlled by INS [PMID 28628672]; PPARA [PMID 19710929]; RGS2 [PMID 34170685].
BMP2K is affected by (-)-epigallocatechin 3-gallate [PMID 22079256]; 17beta-estradiol [PMID 31614463]; 2,2',4,4'-Tetrabromodiphenyl ether [PMID 19095052]; 3-isobutyl-1-methyl-7H-xanthine [PMID 28628672]; N(alpha)-methyl-L-tryptophan [PMID 31054353]; Resveratrol [PMID 23557933, 26667767]; Vitamin E [PMID 19244175]; aflatoxin B1 [PMID 27153756]; all-trans-retinoic acid [PMID 32553615, 33167477]; amiodarone [PMID 19774075]; benzo[a]pyrene [PMID 19770486, 20064835, 30157460]; benzo[a]pyrene diol epoxide I [PMID 19150397]; bisphenol A [PMID 31601247]; bisphenol F [PMID 28628672]; cadmium atom [PMID 35301059]; caffeine [PMID 35688186]; carbamazepine [PMID 25979313]; cisplatin [PMID 27392435]; coumarin [PMID 35688186]; cyclosporin A [PMID 27989131]; dexamethasone [PMID 28628672]; formaldehyde [PMID 23649840]; gallic acid [PMID 34408198]; genistein [PMID 26865667]; glycidyl methacrylate [PMID 36641056].
BMP2K is affected by indometacin [PMID 16984733, 28201806, 28628672]; ivermectin [PMID 32959892]; lipopolysaccharide [PMID 26667767]; methylmercury chloride [PMID 28001369]; pirinixic acid [PMID 19710929]; piroxicam [PMID 21858171]; potassium chromate [PMID 22079256]; quercetin [PMID 21632981]; quinolin-8-ol [PMID 21632981]; sunitinib [PMID 31533062]; tamoxifen [PMID 14699072]; testosterone enanthate [PMID 17440010]; thimerosal [PMID 27188386]; triclosan [PMID 30510588]; valproic acid [PMID 23179753, 25979313, 29154799].